Pathway figure: EP receptors: types and signalling
Paper: Prostaglandin E2 and T cells: friends or foes?. Vinatha Sreeramkumar, et al. Immunol Cell Biol. 2012 Jul;90(6):579-586. PMC3389798, Figure 1

Caption: EP receptors: types and signalling. The four different EP receptors are high-affinity G-protein coupled receptors characterized by the activation of different signalling pathways. EP2 and EP4 are linked to Gαs proteins and function by inducing the adenylate cyclase (AC) system and concomitant increases in the secondary messenger cAMP. cAMP acts by activating PKA, resulting in the dissociation of the regulatory and catalytic subunits of the kinase. The catalytic subunits initiate the corresponding transactivation of the transcription factor CREB. EP4 is also capable of activating the phosphatidylinositol 3 kinase (PI3K) signalling pathway by phosphorylation induced by G-protein-coupled receptor kinases. This ultimately results in the triggering of NF-κB-mediated transcription programs. EP3 isoforms differ in their ability to modulate signal transduction. EP3α and EP3β are capable of blocking induction of AC while EP3γ potentiates AC and cAMP production. EP1, on the other hand, couples to Gαq protein and signals through the phospholipase C (PLC)/inositol-1,4,5-trisphosphate (IP3) pathway resulting in the formation of the second messengers diacylglycerol (DAG) and IP3, with the latter rapidly liberating Ca2+ ions from intracellular stores.
